CDC42BPB: pathway-derived functional interactions
Reactome functional interaction network. Organism: Homo sapiens.

CDC42BPB is functionally linked, without direction, to [same complex, shared input] CDC42.